DTMP biosynthesis via salvage pathway in Shewanella denitrificans (strain OS217 / ATCC BAA-1090 / DSM 15013)

Class: Pyrimidine metabolism

Sub-pathway: dTMP from thymine
Step 1 of 2: Thymidine phosphorylase, gene deoA (Sden_1026), UniProt Q12QG2, EC 2.4.2.4
  thymidine + phosphate = 2-deoxy-alpha-D-ribose 1-phosphate + thymine [RHEA:16037]
  Evidence for the pathway: by sequence model
